MNXR191756: monocyclic monoterpene ketone monooxygenase

Reaction: dihydrocarvone + H(+) + O2 + NADPH = 6-isopropenyl-3-methyloxepan-2-one + NADP(+) + H2O
Mass and charge balanced.
Compounds:
- dihydrocarvone (MNXM1105055; chebi:23733), C10H16O, charge 0, SMILES C=C(C)C1CCC(C)C(=O)C1
- H(+) (MNXM1; mnx:PROTON), H, charge 1, SMILES [H+]
- O2 (MNXM735438; chebi:15379), O2, charge 0, SMILES O=O
- NADPH (MNXM738702; chebi:57783), C21H26N7O17P3, charge -4, SMILES NC(=O)C1=CN([C@@H]2O[C@H](COP(=O)([O-])OP(=O)([O-])OC[C@H]3O[C@@H](N4C=NC5=C4N=CN=C5N)[C@H](OP(=O)([O-])[O-])[C@@H]3O)[C@@H](O)[C@H]2O)C=CC1
- 6-isopropenyl-3-methyloxepan-2-one (MNXM1107533; chebi:64229), C10H16O2, charge 0, SMILES C=C(C)C1CCC(C)C(=O)OC1
- NADP(+) (MNXM5; chebi:58349), C21H25N7O17P3, charge -3, SMILES NC(=O)C1=CC=C[N+]([C@@H]2O[C@H](COP(=O)([O-])OP(=O)([O-])OC[C@H]3O[C@@H](N4C=NC5=C4N=CN=C5N)[C@H](OP(=O)([O-])[O-])[C@@H]3O)[C@@H](O)[C@H]2O)=C1
- H2O (WATER; mnx:WATER), H2O, charge 0, SMILES [H]O[H]
EC numbers: 1.14.13.105 (monocyclic monoterpene ketone monooxygenase)

The same reaction in each source database:
- MetaCyc RXN-9395: an isodihydrocarvone + NADPH + H+ + dioxygen => a 6-isopropenyl-3-methyloxepan-2-one + NADP+ + H2O
- Rhea 32583: dihydrocarvone + NADPH + O2 + H(+) = 6-isopropenyl-3-methyloxepan-2-one + NADP(+) + H2O
- ModelSEED rxn25541 (monocyclic monoterpene ketone monooxygenase; (-)-menthone,NADPH:oxygen oxidoreductase; 1-hydroxy-2-oxolimonene 1,2-monooxygenase; MMKMO; RXN-9395.c; dihydrocarvone 1,2-monooxygenase): NADPH + O2 + H+ + Iso-dihydrocarvones = H2O + NADP + 6-isopropenyl-3-methyloxepan-2-one
